Vanillin degradation pathway (EAWAG Biocatalysis/Biodegradation Database)

Vanillin, a common flavoring agent, is produced from ground black vanilla bean pods. Vanillin can also be produced from the biodegradation of lignin, a paper manufacturing byproduct and also the second most abundant naturally-occuring biopolymer. Regarding vanilly-alcohol oxidase, Dr. Willem J.H. van Berkel (personal communication, 2001) states, "Vanillyl alcohol is not a growth substrate for the fungus. The enzyme is only induced by growth on veratryl alcohol, anisyl alcohol and 4-(methoxymethyl)phenol. We have found that the latter compound is the only inducer which is converted by the enzyme."
Demethylation of 4-methoxybenzoate is also included in the pathway. 4-Methoxybenzoate monooxygenase O-demethylates 4-methoxybenzoate in the presence of molecular oxygen and of NAD(P)H as electron donor (Bernhardt et al., 1988). This UM-BBD pathway is arbitrarily chosen as a "trunk" pathway, one which funnels the products of other pathways to intermediary metabolism.
Organisms known to start this pathway: Arthrobacter sp. Ru61a; Penicillium simplicissimum; Pseudomonas putida.

Reactions in order from the starting compound:
1. 4-Methoxybenzoate (COc1ccc(cc1)C([O-])=O) + AH2 + O2 => Formaldehyde (C=O) + 4-Hydroxybenzoate (Oc1ccc(cc1)C([O-])=O) + A + H2O; catalysed by 4-methoxybenzoate monooxygenase (EC 1.14.99.15); rule bt0023: aromatic-aliphatic Ether to Phenol derivative + Aldehyde; reference: Bernhardt FH, Bill E, Trautwein AX, Twilfer H. Methods Enzymol (1988) 161: 281-94.
2. Vanillyl alcohol (COc1cc(CO)ccc1O) + O2 => Vanillin (COc1cc(C=O)ccc1O) + H2O2; catalysed by vanillyl-alcohol oxidase (EC 1.1.3.38); rule bt0001: primary Alcohol to Aldehyde; reference: Mattevi A, Fraaije MW, Mozzarelli A, Olivi L, Coda A, van Berkel WJ. Structure (1997) 5(7): 907-20.
3. 4-Hydroxybenzoate (Oc1ccc(cc1)C([O-])=O) + NADPH + H+ + O2 => 3,4-Dihydroxybenzoate (Oc1ccc(cc1O)C([O-])=O) + NADP+ + H2O; catalysed by 4-hydroxybenzoate 3-monooxygenase (EC 1.14.13.2); rule bt0014: 1-Hydroxy-2-unsubstituted aromatic to 1,2-Dihydroxyaromatic; reference: Lah MS, Palfey BA, Schreuder HA, Ludwig ML. Biochemistry (1994) 33(6): 1555-64.
4. 4-Hydroxybenzoate (Oc1ccc(cc1)C([O-])=O) + NADPH + H+ + O2 => 3,4-Dihydroxybenzoate (Oc1ccc(cc1O)C([O-])=O) + NADP+ + H2O; catalysed by 4-hydroxybenzoate 3-monooxygenase (EC 1.14.13.2); rule bt0014: 1-Hydroxy-2-unsubstituted aromatic to 1,2-Dihydroxyaromatic; reference: Fujii T, Kaneda T. Eur J Biochem (1985) 147(1): 97-104.
5. 4-Hydroxybenzoate (Oc1ccc(cc1)C([O-])=O) + NAD(P)H + O2 + 2 H+ => Hydroquinone (Oc1ccc(O)cc1) + NAD(P)+ + H2O + CO2; catalysed by 4-hydroxybenzoate 1-hydroxylase (EC 1.14.13.64); rule bt0343: p-Hydroxybenzoate derivative to 1,4-Dihydroxybenzenoid; reference: Eppink MH, Boeren SA, Vervoort J, van Berkel WJ. J Bacteriol (1997) 179(21): 6680-7.
6. Vanillin (COc1cc(C=O)ccc1O) + NAD+ + H2O => Vanillate (COc1cc(ccc1O)C([O-])=O) + NADH + 2H+; catalysed by vanillin dehydrogenase (EC 1.2.1.67); rule bt0003: Aldehyde to Carboxylate; reference: Pometto AL 3rd, Crawford DL. Appl Environ Microbiol (1983) 45(5): 1582-5.
7. 3,4-Dihydroxybenzoate (Oc1ccc(cc1O)C([O-])=O) + O2 => 3-Carboxy-cis,cis-muconate ([O-]C(=O)\C=C/C(=C\C([O-])=O)/C([O-])=O); catalysed by protocatechuate 3,4-dioxygenase (EC 1.13.11.3); rule bt0254: vic-Dihydroxyaromatic to intradiol ring cleavage; reference: Ohlendorf DH, Lipscomb JD, Weber PC. Nature (1988) 336(6197): 403-5.
8. 3,4-Dihydroxybenzoate (Oc1ccc(cc1O)C([O-])=O) + O2 => 2-Hydroxy-4-carboxymuconate semialdehyde (O\C(=C\C(=C/C=O)\C([O-])=O)C([O-])=O); catalysed by protocatechuate 4,5-dioxygenase (EC 1.13.11.8); rule bt0008: vic-Dihydroxybenzenoid to extradiol ring cleavage; reference: Noda Y, Nishikawa S, Shiozuka K, Kadokura H, Nakajima H, Yoda K, Katayama Y, Morohoshi N, Haraguchi T, Yamasaki M. J Bacteriol (1990) 172(5): 2704-9.
9. 3,4-Dihydroxybenzoate (Oc1ccc(cc1O)C([O-])=O) + H+ => Catechol (Oc1ccccc1O) + CO2; catalysed by protocatechuate decarboxylase (EC 4.1.1.63); rule bt0051: 2- or 3- substituted Carboxylate to RH + CO2; reference: Grant DJ, Patel JC. Antonie Van Leeuwenhoek (1969) 35(3): 325-43.
10. Vanillate (COc1cc(ccc1O)C([O-])=O) + O2 + NADH + H+ => 3,4-Dihydroxybenzoate (Oc1ccc(cc1O)C([O-])=O) + Formaldehyde (C=O) + NAD+ + H2O; catalysed by vanillate monooxygenase (EC 1.14.13.82); rule bt0023: aromatic-aliphatic Ether to Phenol derivative + Aldehyde; reference: Brunel F, Davison J. J Bacteriol (1988) 170(10): 4924-30.
11. Vanillate (COc1cc(ccc1O)C([O-])=O) + Co(I) => 3,4-Dihydroxybenzoate (Oc1ccc(cc1O)C([O-])=O) + Co(III)-CH3; catalysed by vanillate O-demethylase (anaerobic) (EC 2.1.1.-); rule bt0023: aromatic-aliphatic Ether to Phenol derivative + Aldehyde; reference: Naidu D, Ragsdale SW. J Bacteriol (2001) 183(11): 3276-81.

Text map:
                                                              vanillyl-alcohol
                                                                  oxidase
                          4-Methoxy-                  Vanillin <--------------- Vanillyl alcohol
                           benzoate            Arthrobacter sp. Ru61a     Penicillium simplicissimum
                          Pseudomonas                    |
                            putida                       | vanillin
                               |                         | dehydrogenase
                               | 4-methoxy-              |
                               | benzoate                |
     from the                  | monooxygenase           |
Toluene, Benzoate              v                         v
2,4-Dichlorobenzoate,---> 4-Hydroxybenzoate           Vanillate
Bisphenol A and               | |                        |
Bisphenol F Pathways          | |                        |
                              | |                        |
           4-hydroxylbenzoate | |                        | vanillate
                1-hydroxylase | |                        | monooxygenase
      Hydroquinone <----------+ |                        | (aerobic)
            |                   | 4-hydroxybenzoate      |    or                           from the
            |                   | 3-monooxygenase        | vanillate                 Toluene-4-sulfonate,
            |                   |                        | O-demethylase        4-Carboxy-4'-sulfoazobenzene,
            |                   |                        | (anaerobic)                   m-Cresol and
            v                   +---------------------+  |                      Dimethyl isopthalate Pathways
          to the                                      |  |                                    |
       4-Nitrophenol         from the                 v  v                                    |
          Pathway            Phthalate ------> 3,4-Dihydroxybenzoate <------------------------+
                             Family              (Protocatechuate)
                             Pathway                  |  |  |
                                                      |  |  |
                                  +-------------------+  |  +-------------------+
                                  |                      |                      |
                    procatechuate |                      | procatechuate        | protocatachuate
                  3,4-dioxygenase |                      | 4,5-dioxygenase      | decarboxylase
                                  |                      |                      |
                                  v                      v                      v
                           3-Carboxy-cis,   2-Hydroxy-4-carboxymuconate      Catechol
                            cis-muconate            semialdehyde                |
                                  |                      |                      |
                                  |                      |                      |
                                  v                      v                      v
                            Intermediary           Intermediary               to the
                             Metabolism             Metabolism             Nitrobenzene
                               (KEGG)                 (KEGG)                 Pathway